Pathway figure: Nocardicin biosynthetic pathway
Paper: Structure of a bound peptide phosphonate reveals the mechanism of nocardicin bifunctional thioesterase epimerase-hydrolase half-reactions. Ketan D. Patel, et al. Nat Commun. 2019;10:3868. PMC6711958, F1

Caption: Nocardicin biosynthetic pathway. a Nocardicin biosynthesis is initiated through the activities of five modules spanning two proteins, NocA and NocB. The final steps in the release of the pro-nocardicin G pentapeptide are carried out by the bifunctional thioesterase domain (NocTE), which catalyzes both epimerization of the C-terminal Hpg residue and hydrolysis. b Whereas diphenylphosphonate analogs did not react with the catalytic nucleophile of the thioesterase domain, a fluorophosphonate tripeptide analog 4 inactivated the enzyme and was used in structural studies to characterize the active site
